Organism: Sodalis glossinidius (strain morsitans)

Member: Thymidylate synthase, gene thyA (SG1977), UniProt Q2NRH3, EC 2.1.1.45
  dUMP + (6R)-5,10-methylene-5,6,7,8-tetrahydrofolate = 7,8-dihydrofolate + dTMP [RHEA:12104]
  Location: Cytoplasm
  Evidence for the pathway: by sequence model

Pathway: dTTP biosynthesis (pyrimidine metabolism) in Sodalis glossinidius (strain morsitans).
